Possible Homo sapiens genes, matched automatically to the figure's text: MDH1, HSD17B12, SYMPK, SGCB, GUCY1A2, GUCY1A1, GUCY1B1, GUCY1B2, ARHGEF12, PRKG1, NOS1

Caption: The profiles of a nNOS-positive NOAC (red) and a type 4 OFF CBC (green) are projected onto the nNOS-labeled IPL (purple). The substrata of the IPL are indicated to the right. nNOS is most concentrated in the substrata 2–3 and 5 and largely absent from substratum 4. NOACs mainly ramify in sublayer 3 of the IPL . Glutamate (Glu) from cones or exogenous stimulation activates kainate and AMPA receptors (KaR and AMPAR), whose responses can be blocked by SYM-2081 (SYM) and GYKI-52466 (GYKI), respectively. NO, liberated by NOACs or the NO donor NOC-12, diffuses into CBCs, activating sGC, leading to cGMP elevation which stimulates protein kinase G (PKG). This pathway can be emulated by 8Br-cGMP application and inhibited by ODQ or KT-5823. Endogenous NO synthesis is stimulated by L-arginine and inhibited by 7-NI. The mechanism by which the AMPA-dependent glutamate response is inhibited via PKG remains to be shown.
Paper: Nitric Oxide Modulates the Temporal Properties of the Glutamate Response in Type 4 OFF Bipolar Cells. Alex H. Vielma, et al. PLoS One. 2014;9(12):e114330. PMC4252109, F6
Pathway figure: Nitric Oxide Modulates the Temporal Properties of the Glutamate Response in Type 4 OFF Bipolar Cells
